Increased, Intracellular Calcium overload
Key event 389, AOP-Wiki

Level of organisation: Cellular
Cell type: eukaryotic cell
Component: process calcium ion transport (GO:0006816), object calcium ion (CHEBI:39124), action increased
Upstream events: Overactivation, NMDARs; Status epilepticus; Inositol triphosphate receptor activation; Opening, voltage-gated calcium channels; protein-coupled estrogen receptor 1 (GPER) activation; Impaired Sodium-Calcium Exchange; Hyperphosphorylation of ryanodine receptor (RyR2)
Downstream events: Increase, Mitochondrial dysfunction; Increase, Cell injury/death; Activation of calpain signalling; Endoplasmic reticulum stress; Loss of drebrin; Increase, Oxidative Stress; Disruption, neurotransmitter release; Decrease, Cardiac contractility
Taxa (evidence): zebrafish (high), Human, rat, mouse (high)
Life stages: During brain development, adulthood and aging (high)
Sex: Mixed

Part of:
- Binding of agonists to ionotropic glutamate receptors in adult brain causes excitotoxicity that mediates neuronal cell death, contributing to learning and memory impairment. (AOP 48, as key event)
- Acetylcholinesterase Inhibition Leading to Neurodegeneration (AOP 281, as key event)
- Calcium overload in dopaminergic neurons of the substantia nigra leading to parkinsonian motor deficits (AOP 464, as key event)
- Binding of chemicals to ionotropic glutamate receptors leads to impairment of learning and memory via loss of drebrin from dendritic spines of neurons (AOP 475, as key event)
- Binding and activation of GPER leading to learning and memory impairments (AOP 535, as key event)
- Decreased Na/K ATPase activity leading to heart failure (AOP 556, as key event)
- Phosphodiesterase inhibition leading to heart failure (AOP 558, as key event)

How it works:
NMDAR agonist binding results in increased intracellular calcium, whereas NMDAR antagonist binding results in decreased intracellular calcium levels. For the relevant paragraphs below please see AOP entitled Chronic binding of antagonist to N-methyl-D-aspartate receptors (NMDARs) during brain development induces impairment of learning and memory abilities.
Biological state: KE Calcium influx, Decreased
Biological compartments: KE Calcium influx, Decreased
General role in biology: KE Calcium influx, Decreased
The text specific for the AOP "ionotropic glutamatergic receptors and cognition” and “Acetylcholinesterase inhibition leading to neurodegeneration”:
It is now well accepted that modest activation of NMDARs leading to modest increases in postsynaptic calcium are optimal for triggering LTD (Lledo et al. 1998; Bloodgood and Sabatin, 2007; Bloodgood et al. 2009), whereas much stronger activation of NMDARs leading to much larger increases in postsynaptic calcium are required to trigger LTP (Luscher and Malenka, 2012; Malenka 1994). Indeed, high-frequency stimulation causes a strong temporal summation of the excitatory postsynaptic potentials (EPSPs), and depolarization of the postsynaptic cell is sufficient to relieve the Mg2+ block of the NMDAR and allow a large amount of calcium to enter into the postsynaptic cells. Therefore, intra-cellular calcium is measured as a readout for evaluation NMDAR stimulation.

How it is measured or detected:
Methods that have been previously reviewed and approved by a recognized authority should be included in the Overview section above. All other methods, including those well established in the published literature, should be described here. Consider the following criteria when describing each method: 1. Is the assay fit for purpose? 2. Is the assay directly or indirectly (i.e. a surrogate) related to a key event relevant to the final adverse effect in question? 3. Is the assay repeatable? 4. Is the assay reproducible?
Please see KE Calcium influx, Decreasedin the AOP entitled: Chronic binding of antagonist to N-methyl-D-aspartate receptors (NMDARs) during brain development induces impairment of learning and memory abilities.

Taxonomic applicability:
Please see KE Calcium influx, Decreasedin the AOP entitled Chronic binding of antagonist to N-methyl-D-aspartate receptors (NMDARs) during brain development induces impairment of learning and memory abilities.
Additional text, specific for the AOP “Acetylcholinesterase Inhibition leading to Neurodegeneration”:
Zebrafish have shown dysregulation in intracellular calcium ion levels following exposure to organophosphate compounds through similar mechanisms demonstrated in mammals (Faria et al. 2015).

References:
Bloodgood BL, Sabatini BL., Nonlinear regulation of unitary synaptic signals by CaV2.3 voltage-sensitive calcium channels located in dendritic spines. Neuron, 2007, 53:249–260.
Bloodgood BL, Giessel AJ, Sabatini BL., Biphasic synaptic Ca influx arising from compartmentalized electrical signals in dendritic spines. PLoS Biol., 2009, 7: e1000190.
Faria, M., N. Garcia-Reyero, F. Padrós, P. J. Babin, D. Sebastián, J. Cachot, E. Prats, M. Arick Ii, E. Rial, A. Knoll-Gellida, G. Mathieu, F. Le Bihanic, B. L. Escalon, A. Zorzano, A. M. Soares and D. Raldúa (2015), "Zebrafish Models for Human Acute Organophosphorus Poisoning.” Sci Rep 5. DOI: 10.1038/srep15591.
Lledo PM, Zhang X, Sudhof TC, Malenka RC, Nicoll RA., Postsynaptic membrane fusion and long-term potentiation. Science, 1998, 279: 399–403.
Malenka RC. Synaptic plasticity in the hippocampus: LTP and LTD. Cell, 1994, 78: 535–538.
Luscher C. and Robert C. Malenka. NMDA Receptor-Dependent Long-Term Potentiation and Long-Term Depression (LTP/LTD). Cold Spring Harb Perspect Biol., 2012, 4: a005710.